3-hexadecanoyl-sn-glycerol + 1,2-di-(9Z-octadecenoyl)-sn-glycero-3-phosphocholine = 1-(9Z)-octadecenoyl-3-hexadecanoyl-sn-glycerol + (9Z-octadecenoyl)-sn-glycero-3-phosphocholine
Rhea reaction RHEA:38731

Left side:
- 3-hexadecanoyl-sn-glycerol [3-palmitoyl-sn-glycerol]: CHEBI:64757; formula C19H38O4, charge 0; SMILES CCCCCCCCCCCCCCCC(=O)OC[C@H](O)CO
- 1,2-di-(9Z-octadecenoyl)-sn-glycero-3-phosphocholine [1,2-dioleoyl-sn-glycero-3-phosphocholine]: CHEBI:74669; formula C44H84NO8P, charge 0; SMILES CCCCCCCC/C=C\CCCCCCCC(=O)OC[C@H](COP(=O)([O-])OCC[N+](C)(C)C)OC(=O)CCCCCCC/C=C\CCCCCCCC
Right side:
- 1-(9Z)-octadecenoyl-3-hexadecanoyl-sn-glycerol [1-oleoyl-3-palmitoyl-sn-glycerol]: CHEBI:75867; formula C37H70O5, charge 0; SMILES CCCCCCCC/C=C\CCCCCCCC(=O)OC[C@@H](O)COC(=O)CCCCCCCCCCCCCCC
- (9Z-octadecenoyl)-sn-glycero-3-phosphocholine [oleoyl-sn-glycero-3-phosphocholine]: CHEBI:76083; formula C26H52NO7P, charge 0; SMILES *OC[C@H](COP(=O)([O-])OCC[N+](C)(C)C)O*
Reaction SMILES (left to right): CCCCCCCCCCCCCCCC(=O)OC[C@H](O)CO.CCCCCCCC/C=C\CCCCCCCC(=O)OC[C@H](COP(=O)([O-])OCC[N+](C)(C)C)OC(=O)CCCCCCC/C=C\CCCCCCCC>>CCCCCCCC/C=C\CCCCCCCC(=O)OC[C@@H](O)COC(=O)CCCCCCCCCCCCCCC.*OC[C@]([H])(COP(=O)([O-])OCC[N+](C)(C)C)O*
Status: approved, chemically balanced.
Specific form of: a 3-acyl-sn-glycerol + a 1,2-diacyl-sn-glycero-3-phosphocholine = a monoacyl-sn-glycero-3-phosphocholine + a 1,3-diacyl-sn-glycerol (RHEA:44468)

Enzymes curated in Swiss-Prot (5 proteins, 5 organisms):
- Mus musculus (Mouse): Pla2g15, Lysosomal phospholipase A and acyltransferase (Q8VEB4; physiological direction left-to-right; experimental; PMID:17626977)
- Bos taurus (Bovine): PLA2G15, Lysosomal phospholipase A and acyltransferase (Q8WMP9; physiological direction left-to-right; by similarity)
- Canis lupus familiaris (Dog) (Canis familiaris): PLA2G15, Lysosomal phospholipase A and acyltransferase (Q6XPZ3; physiological direction left-to-right; by similarity)
- Homo sapiens (Human): PLA2G15, Lysosomal phospholipase A and acyltransferase (Q8NCC3; physiological direction left-to-right; by similarity)
- Rattus norvegicus (Rat): Pla2g15, Lysosomal phospholipase A and acyltransferase (Q675A5; physiological direction left-to-right; by similarity)

Literature: PMID:17626977
